DTDP-L-rhamnose biosynthesis in Mycolicibacterium smegmatis (strain ATCC 700084 / mc(2)155) (Mycobacterium smegmatis)

Class: Carbohydrate biosynthesis

Member: Glucose-1-phosphate thymidylyltransferase, gene rmlA (MSMEG_0384), UniProt A0QPF9, EC 2.7.7.24
  dTTP + alpha-D-glucose 1-phosphate + H(+) = dTDP-alpha-D-glucose + diphosphate [RHEA:15225] PMID:9084178
  Cofactors: Mg(2+)
  Evidence for the pathway: curator inference (PMID:9084178)
Member: dTDP-glucose 4,6-dehydratase, gene rmlB (MSMEG_1512), UniProt A0QSK6, EC 4.2.1.46
  dTDP-alpha-D-glucose = dTDP-4-dehydro-6-deoxy-alpha-D-glucose + H2O [RHEA:17221]
  Cofactors: NAD(+)
  Evidence for the pathway: curator inference (PMID:16472764)
Member: dTDP-4-dehydrorhamnose 3,5-epimerase, gene rmlC (MSMEG_1510), UniProt A0QSK5, EC 5.1.3.13
  dTDP-4-dehydro-6-deoxy-alpha-D-glucose = dTDP-4-dehydro-beta-L-rhamnose [RHEA:16969] PMID:16472764
  Function: Catalyzes the epimerization of the C3' and C5'positions of dTDP-6-deoxy-D-xylo-4-hexulose, forming dTDP-6-deoxy-L-lyxo-4-hexulose. Involved in the biosynthesis of the dTDP-L-rhamnose which is a component of the critical linker, D-N-acetylglucosamine-L-rhamnose disaccharide, which connects the galactan region of arabinogalactan to peptidoglycan via a phosphodiester linkage.
  Evidence for the pathway: by similarity
Member: dTDP-4-dehydrorhamnose reductase, gene rmlD (MSMEG_1825), UniProt A0QTF8, EC 1.1.1.133
  dTDP-beta-L-rhamnose + NADP(+) = dTDP-4-dehydro-beta-L-rhamnose + NADPH + H(+) [RHEA:21796]
  Cofactors: Mg(2+)
  Function: Involved in the biosynthesis of the dTDP-L-rhamnose which is a component of the critical linker, D-N-acetylglucosamine-L-rhamnose disaccharide, which connects the galactan region of arabinogalactan to peptidoglycan via a phosphodiester linkage (PubMed:12029057). Catalyzes the reduction of dTDP-6-deoxy-L-lyxo-4-hexulose to yield dTDP-L-rhamnose (By similarity).
  Evidence for the pathway: curator inference (PMID:12029057)
